A compound

[Properties]
Formula: C6H7N3O
Exact mass: 137.0589
Mol weight: 137.14

[Reactions]
Acetyl-CoA + this compound <=> CoA + N-Acetylisoniazid (R08248, EC 2.3.1.5)
this compound + H2O <=> Isonicotinic acid + Hydrazine (R08251, EC 3.1.1.1, 3.5.1.-)
this compound + Pyruvate <=> Isoniazid pyruvate + H2O (R08253)
this compound + 2-Oxoglutarate <=> Isoniazid alpha-ketoglutaric acid + H2O (R08254)
this compound + Hydrogen peroxide <=> Isonicotinoyl radical + Diimine + 2 H2O (R11906, EC 1.11.1.21, 1.11.2.2)

[Pathways]
Drug metabolism - other enzymes (map00983)

Name of this compound: Isoniazid
KEGG compound C07054

[Comment]
Same as: D00346

[Cross-references]
CAS: 54-85-3
PubChem: 9266
ChEBI: 6030
PDB-CCD: NIZ[PDBj]
NIKKAJI: J1.371D
